Chlorophyll biosynthesis (light-independent) in Mesostigma viride (Green alga)

Class: Porphyrin-containing compound metabolism

Member: Light-independent protochlorophyllide reductase subunit B, gene chlB, UniProt Q9MUR9, EC 1.3.7.7
  chlorophyllide a + oxidized 2[4Fe-4S]-[ferredoxin] + 2 ADP + 2 phosphate = protochlorophyllide a + reduced 2[4Fe-4S]-[ferredoxin] + 2 ATP + 2 H2O [RHEA:28202]
  Cofactors: [4Fe-4S] cluster
  Location: Plastid, chloroplast
  Function: Component of the dark-operative protochlorophyllide reductase (DPOR) that uses Mg-ATP and reduced ferredoxin to reduce ring D of protochlorophyllide (Pchlide) to form chlorophyllide a (Chlide). This reaction is light-independent. The NB-protein (ChlN-ChlB) is the catalytic component of the complex.
  Evidence for the pathway: by sequence model
Member: Light-independent protochlorophyllide reductase iron-sulfur ATP-binding protein, gene chlL, UniProt Q9MUM2, EC 1.3.7.7
  chlorophyllide a + oxidized 2[4Fe-4S]-[ferredoxin] + 2 ADP + 2 phosphate = protochlorophyllide a + reduced 2[4Fe-4S]-[ferredoxin] + 2 ATP + 2 H2O [RHEA:28202]
  Cofactors: [4Fe-4S] cluster
  Location: Plastid, chloroplast
  Evidence for the pathway: by sequence model
Member: Light-independent protochlorophyllide reductase subunit N, gene chlN, UniProt Q9MUM1, EC 1.3.7.7
  chlorophyllide a + oxidized 2[4Fe-4S]-[ferredoxin] + 2 ADP + 2 phosphate = protochlorophyllide a + reduced 2[4Fe-4S]-[ferredoxin] + 2 ATP + 2 H2O [RHEA:28202]
  Cofactors: [4Fe-4S] cluster
  Location: Plastid, chloroplast
  Function: Component of the dark-operative protochlorophyllide reductase (DPOR) that uses Mg-ATP and reduced ferredoxin to reduce ring D of protochlorophyllide (Pchlide) to form chlorophyllide a (Chlide). This reaction is light-independent. The NB-protein (ChlN-ChlB) is the catalytic component of the complex.
  Evidence for the pathway: by sequence model
